Kinetic measurements of one enzymatic reaction
Candida tropicalis: acyl-CoA oxidase (EC 1.3.3.6), POX2 (P11356), POX4 (P06598), POX5 (P08790). Source: Acyl-CoA oxidase from Candida tropicalis (PMID 518611).
  forward direction; cofactor FAD; rate law Michaelis-Menten; pH 7.4, 30 °C; Vmax 6.833e-05 mol s^-1 g^-1, Km(Eicosanoyl-CoA) 3.35e-05 M, concentration(FAD) 1e-05 M, concentration(unknown compound) 0.00125 to 0.0125 mg/ml

Reaction: O2 + Eicosanoyl-CoA <-> H2O2 + trans-Eicos-2-enoyl-CoA (SABIO-RK)
MetaNetX Reaction: MNXR133810